Left side:
- salicyl-[ACP]: GENERIC:19022; reactive part O-(S-salicylpantetheine-4'-phosphoryl)-L-serine residue (CHEBI:86464)
- L-threonyl-[peptidyl-carrier protein]: GENERIC:15908; reactive part O-[S-(L-threonyl)pantetheine-4'-phosphoryl]-L-serine residue (CHEBI:144927)
Right side:
- salicylmethyloxazolinyl-[peptidyl-carrier protein]: GENERIC:19021; reactive part O-(S-salicylmethyloxazolinylpantetheine-4'-phosphoryl)-L-serine residue (CHEBI:228207)
- holo-[ACP]: GENERIC:9685; reactive part O-(pantetheine-4'-phosphoryl)-L-serine residue (CHEBI:64479)
- H2O [water]: CHEBI:15377; formula H2O, charge 0; SMILES O
- H(+) [hydron]: CHEBI:15378; formula H, charge 1; SMILES [H+]
Reaction SMILES (left to right): *N[C@@H](COP(=O)([O-])OCC(C)(C)[C@@H](O)C(=O)NCCC(=O)NCCSC(=O)C1=C(O)C=CC=C1)C(*)=O.*N[C@@H](COP(=O)([O-])OCC(C)(C)[C@@H](O)C(=O)NCCC(=O)NCCSC(=O)[C@@H]([NH3+])[C@@H](C)O)C(*)=O>>*N[C@@H](COP(=O)([O-])OCC(C)(C)[C@@H](O)C(=O)NCCC(=O)NCCSC(=O)[C@H]1N=C(C2=C(O)C=CC=C2)O[C@@H]1C)C(*)=O.*N[C@@H](COP(=O)([O-])OCC(C)(C)[C@@H](O)C(=O)NCCC(=O)NCCS)C(*)=O.[H]O[H].[H+]
Status: approved, chemically balanced.

Enzymes curated in Swiss-Prot (1 proteins, 1 organisms):
- Pseudomonas entomophila (strain DSM 28517 / CCUG 61470 / CECT 7985 / L48): pmsD, Pseudomonine synthase PmsD (Q1IAL0; physiological direction left-to-right; experimental; PMID:18710233)

Literature: PMID:18710233

These participants make up RHEA:77235: salicyl-[ACP] + L-threonyl-[peptidyl-carrier protein] = salicylmethyloxazolinyl-[peptidyl-carrier protein] + holo-[ACP] + H2O + H(+)
